small subunit ribosomal protein S2
KEGG ortholog K02967
Symbol: RP-S2, MRPS2, rpsB

[Pathways]
- Ribosome (map03010)

[Diseases]
- Combined oxidative phosphorylation deficiency (H00891)

[Functional classification]
- KEGG Orthology (KO) > Brite Hierarchies > Protein families: genetic information processing > Ribosome
- Ribosome > Ribosomal proteins > Mitochondria/ Chloroplast > Small subunit
- Ribosome > Ribosomal proteins > Bacteria > Small subunit
- Ribosome > Ribosomal proteins > Archaea > Small subunit
- Ribosomal proteins [br01610.html] > Ribosomal proteins in prokaryotes and eukaryotes

[Genes in model organisms]
- Homo sapiens (human): MRPS2
- Mus musculus (house mouse): Mrps2
- Drosophila melanogaster (fruit fly): mRpS2
- Caenorhabditis elegans (nematode): mrps-2
- Saccharomyces cerevisiae (budding yeast): MRP4
- Arabidopsis thaliana (thale cress): RPS2, rps2
- Escherichia coli K-12 MG1655: rpsB
- Bacillus subtilis subsp. subtilis 168: rpsB
- Rattus norvegicus (rat): Mrps2
- Danio rerio (zebrafish): mrps2
- Schizosaccharomyces pombe (fission yeast): mrp4
- Oryza sativa japonica (Japanese rice): rps2
- Mycobacterium tuberculosis H37Rv: rpsB
- Pseudomonas aeruginosa PAO1: rpsB
- Synechocystis sp. PCC 6803: rps2

[Cross-references]
- COG: COG0052
- GO: 0005763 0022627

[References]
- Arnold RJ and Reilly JP. Observation of Escherichia coli ribosomal proteins and their posttranslational modifications by mass spectrometry. Anal Biochem 269:105-12 (1999) doi:10.1006/abio.1998.3077
- Moll I et al. Effects of ribosomal proteins S1, S2 and the DeaD/CsdA DEAD-box helicase on translation of leaderless and canonical mRNAs in Escherichia coli. Mol Microbiol 44:1387-96 (2002) doi:10.1046/j.1365-2958.2002.02971.x
